MNXR153666: Glycolipid 16-alpha-D-mannosyltransferase

Reaction: GDP (MNXM1103285) + Phosphatidylinositol mannoside penta-mannose (tuberculosis) (MNXM7655) = GDP-alpha-D-mannose (MNXM1104188) + Phosphatidylinositol mannoside tetra-mannose (tuberculosis) (MNXM7656)
Not balanced or not checked.

The same reaction in each source database:
- BiGG G16MTM9: GDP C10H12N5O11P2 + H+ + Phosphatidylinositol mannoside penta-mannose (tuberculosis) = GDP-D-mannose + Phosphatidylinositol mannoside tetra-mannose (tuberculosis)
- ModelSEED rxn10684 (Glycolipid 16-alpha-D-mannosyltransferase; G16MTM9): GDP-mannose + phosphatidylinositol mannoside tetra-mannose (tuberculosis) = GDP + phosphatidylinositol mannoside penta-mannose (tuberculosis)
